Mapk7 (MGI:MGI:1346347)
GO-CAM causal activity model. Organism: Mus musculus.

Annotated activities:
- Mapk7 acts causally upstream of or within peptidyl-serine phosphorylation [PMID 18347059]
- Mapk7 acts causally upstream of or within negative regulation of MAP kinase activity (input Mapk7) [PMID 11139578, PMID 11381262]
- Mapk7 acts causally upstream of or within regulation of angiogenesis [PMID 12221099]
- Mapk7 acts causally upstream of or within negative regulation of ERK5 cascade [PMID 11139578]
- Mapk7 acts causally upstream of or within negative regulation of calcineurin-NFAT signaling cascade [PMID 18347059]
- Mapk7 acts causally upstream of or within negative regulation of apoptotic process [PMID 14675480]
- Mapk7 has not protein kinase activity [PMID 11296239]
- Mapk7 has protein kinase activity [PMID 11139578]
- Mapk7 has protein serine/threonine kinase activity; input Nfatc4 [PMID 18347059]
Other statements:
- Mapk7 (located in cytoplasm) [PMID 11139578]
- Mapk7 (located in cytosol (part of fibroblast)) [PMID 18347059]
- Mapk7 (located in nucleus (part of fibroblast)) [PMID 18347059]
- Mapk7 (located in nucleus) [PMID 11139578]